Category: Chromosome 17p13.3 Duplication Syndrome
Organism: Homo sapiens
Source: DisGeNet, disease

Members (2):
- PAFAH1B1, YWHAE